mitogen-activated protein kinase kinase kinase 8
Class: enzyme
Family: STE-unique family
Genes: human MAP3K8; mouse Map3k8; rat Map3k8

Ligands:
MEK inhibitor II (inhibitor, inhibition; pIC50 7.3; human; PMID 18077363)
Tpl2 kinase inhibitor (inhibitor, inhibition; pIC50 7.3; human; PMID 16165349)